D-ribofuranose
Type: small molecule
Organism: Homo sapiens
Identifier: CHEBI:47013

Curated causal relations that act on it:
1. RBKS (Ribokinase) down-regulates the quantity of D-ribofuranose (small molecule) by chemical modification.
  Evidence (PMID 25749547; Homo sapiens): Human ribokinase (RK) is a member of the ribokinase family, and is the first enzyme responsible for D-ribose metabolism, since D-ribose must first be converted into D-ribose-5-phosphate to be further metabolized and incorporated into ATP or other high energy phosphorylated compounds.